Pathway figure: Gut Microbiota-Bile Acids Axis in the Progression of Non-alcoholic Fatty Liver Disease
Paper: The Role of Gut Microbiota-Bile Acids Axis in the Progression of Non-alcoholic Fatty Liver Disease. Yiming Ni, et al. Front Microbiol. 2022;13:908011. PMC9271914, F1
Candidate Homo sapiens genes, from OCR of the figure and alias matching: CYP27A1, CYP7B1, FGF19, FGFR4, CYP7A1, BAS

Caption: Bile acids (Bas) metabolism and enterohepatic circulation. In the liver, primary BAs (CA and CDCA) are synthesized by enzymatic catalysis from cholesterol. CYP7A1 initiates the classical synthesis pathway and the ratio of CA/CDCA is regulated by CYP8B1. CYP27A1 and CYP7B1 are mainly responsible for the alternative synthesis pathway. Then conjugated CA/CDCA with taurine or glycine are excreted across the canalicular (apical) membrane into the bile by the BSEP and stored in the gallbladder before being released to the duodenum, where primary BAs are transformed into secondary BAs by gut microbiota via deconjugation, dehydroxylation, oxidation, desulfation, dehydrogenation, and epimerization. Most BAs are reabsorbed in the ileum by the ASBT and then connected to the IBABP. After that, BAs are transported to the portal vein via OSTα/β and are taken up mainly by NTCP. In enteroendocrine cells, FXR enables TGR5 to induce the secretion of GLP-1 in intestinal L-cells. The combination of BAs to FXR not only inhibits the FXR-SHP pathway, accelerating lipid synthesis, but also induces FGF19 in the liver and ilea, and FGF19 binds to the FGFR4 on the hepatocytes, inhibiting BA synthesis. Approximately 5% of BAs are lost in fecal excretion. BAs, bile acids; CA, cholic acid; CDCA, chenodeoxycholic acid; CYP7A1, cholesterol 7α-hydroxylase; CYP8B1, sterol 12α-hydroxylase; CYP27A1, sterol 27-hydroxylase; CYP7B1, oxysterol 7α-hydroxylase; BSEP, bile salt export pump; ASBT, apical sodium-dependent bile acid transporter; IBABP, ileal bile acid-binding protein; OST, organic solute transporter; NTCP, sodium taurocholate co-transporting polypeptide; FXR, farnesoid X receptor; TGR5, Takeda G protein-coupled receptor 5; GLP-1, glucagon-like peptide-1; SHP, small heterodimer partner; FGF19, fibroblast growth factor 15/19; FGFR4, fibroblast growth factor receptor 4. Created with BioRender.com.
